ABCA2 (ATP-binding cassette, sub-family A (ABC1), member 2)
Signalling relations curated in SPIKE. Organism: Homo sapiens.

Interacts with: CDK5RAP2 (Y2H) [PMID 12421765, 17145710]